SBML model, repository LucaSforza/apricopt-sbml2sim: TP53 Regulates Transcription of DNA Repair Genes (part 1 of 2)

Organism: Homo sapiens
Publication: PMID 10984493, PMID 11350971, PMID 15781865, PMID 11971958, PMID 9063748, PMID 11988847, PMID 25712099, PMID 22012619, PMID 24662513, PMID 25429106, PMID 22988298, PMID 23139867, PMID 12771027, PMID 12170774, PMID 20096807, PMID 9858527, PMID 18187580, PMID 26773055
Annotated as: Reactome R-HSA-6796648

Several DNA repair genes contain p53 response elements and their transcription is positively regulated by TP53 (p53). TP53-mediated regulation probably ensures increased protein level of DNA repair genes under genotoxic stress.TP53 directly stimulates transcription of several genes involved in DNA mismatch repair, including MSH2 (Scherer et al. 2000, Warnick et al. 2001), PMS2 and MLH1 (Chen and Sadowski 2005). TP53 also directly stimulates transcription of DDB2, involved in nucleotide excision repair (Tan and Chu 2002), and FANCC, involved in the Fanconi anemia pathway that repairs DNA interstrand crosslinks (Liebetrau et al. 1997). Other p53 targets that can influence DNA repair functions are RRM2B (Kuo et al. 2012), XPC (Fitch et al. 2003), GADD45A (Amundson et al. 2002), CDKN1A (Cazzalini et al. 2010) and PCNA (Xu and Morris 1999). Interestingly, the responsiveness of some of these DNA repair genes to p53 activation has been shown in human cells but not for orthologous mouse genes (Jegga et al. 2008, Tan and Chu 2002). Contrary to the positive modulation of nucleotide excision repair (NER) and mismatch repair (MMR), p53 can negatively modulate base excision repair (BER), by down-regulating the endonuclease APEX1 (APE1), acting in concert with SP1 (Poletto et al. 2016).Expression of several DNA repair genes is under indirect TP53 control, through TP53-mediated stimulation of cyclin K (CCNK) expression (Mori et al. 2002). CCNK is the activating cyclin for CDK12 and CDK13 (Blazek et al. 2013). The complex of CCNK and CDK12 binds and phosphorylates the C-terminal domain of the RNA polymerase II subunit POLR2A, which is necessary for efficient transcription of long DNA repair genes, including BRCA1, ATR, FANCD2, FANCI, ATM, MDC1, CHEK1 and RAD51D. Genes whose transcription is regulated by the complex of CCNK and CDK12 are mainly involved in the repair of DNA double strand breaks and/or the Fanconi anemia pathway (Blazek et al. 2011, Cheng et al. 2012, Bosken et al. 2014, Bartkowiak and Greenleaf 2015, Ekumi et al. 2015).

Compartments: nucleoplasm (size 3.52e-13) GO:0005654

Species
- DDB2 Gene [nucleoplasm]: symbol species_6806606; Reactome R-HSA-6806606. Derived from a Reactome EntityWithAccessionedSequence. This is a protein
- p-S15,S20-TP53 Tetramer:MLH1 Gene [nucleoplasm]: symbol species_6806584; Reactome R-HSA-6806584; UniProt P04637 TP53. Derived from a Reactome Complex. Here is Reactomes nested structure for this complex: (ENSG00000076242, 4xP04637). Reactome uses a nested structure for complexes, which cannot be fully represented in SBML Level 3 Version 1 core
- FANCC [nucleoplasm]: symbol species_419530; initial 0; UniProt Q00597 FANCC; Reactome R-HSA-419530; Reactome R-MMU-419530; Reactome R-RNO-419530; Reactome R-CFA-419530; Reactome R-BTA-419530; Reactome R-SSC-419530; Reactome R-XTR-419530. Derived from a Reactome EntityWithAccessionedSequence. This is a protein
- CCNK:CDK12:Elongation Complex at DNA Repair Genes [nucleoplasm]: symbol species_6797614; Reactome R-HSA-6797614; UniProt Q15370 ELOB; UniProt Q14241 ELOA; UniProt Q9Y5B9 SUPT16H; UniProt Q9H3P2 NELFA; UniProt P18615 NELFE; UniProt P50613 CDK7; UniProt Q15369 ELOC. Derived from a Reactome Complex. Here is Reactomes nested structure for this complex: (ENST00000419585, Q15370, Q14241, Q9Y5B9, Q9H3P2, ENST00000345365, P18615, P50613, Q15369, P61218, P13984, Q9NYV4, Q9Y5B0, ENST00000278616, ENST00000350721, P51946, P51948, ENSG00000012048, Q8WX92, P62875, P52434, 2xO75909, P52435, Q08945, Q13888, Q13889, P53803, P55199, ENSG00000149554, P24928, ENSG00000140525, O15514, O60583, ENSG00000185379, P63272, Q6ZYL4, P19447, P32780, P19387, O60563, P36954, ENSG00000175054, P18074, ENSG00000144554, P19388, ENST00000376406, P50750, Q92759, ENST00000357654, P62487, Q8I
- p-S15,S20-TP53 Tetramer:PMS2 Gene [nucleoplasm]: symbol species_6806574; Reactome R-HSA-6806574; UniProt P04637 TP53. Derived from a Reactome Complex. Here is Reactomes nested structure for this complex: (4xP04637, ENSG00000122512). Reactome uses a nested structure for complexes, which cannot be fully represented in SBML Level 3 Version 1 core
- FANCC Gene [nucleoplasm]: symbol species_6806593; Reactome R-HSA-6806593. Derived from a Reactome EntityWithAccessionedSequence. This is a protein
- PMS2 Gene [nucleoplasm]: symbol species_6806576; Reactome R-HSA-6806576. Derived from a Reactome EntityWithAccessionedSequence. This is a protein
- AP-1 [nucleoplasm]: symbol species_6806560; Reactome R-HSA-6806560; UniProt P05412 JUN; UniProt P01100 FOS; UniProt P15336 ATF2. Derived from a Reactome DefinedSet. This is a list of alternative entities, any of which can perform the given function
- MSH2 Gene [nucleoplasm]: symbol species_6806564; Reactome R-HSA-6806564. Derived from a Reactome EntityWithAccessionedSequence. This is a protein
- AP-1:p-S15,S20-TP53 Tetramer:MSH2 Gene [nucleoplasm]: symbol species_6806565; Reactome R-HSA-6806565; UniProt P05412 JUN; UniProt P01100 FOS; UniProt P04637 TP53; UniProt P15336 ATF2. Derived from a Reactome Complex. Here is Reactomes nested structure for this complex: (2xP05412, P01100, ENSG00000095002, 4xP04637, P15336). Reactome uses a nested structure for complexes, which cannot be fully represented in SBML Level 3 Version 1 core
- MLH1 Gene [nucleoplasm]: symbol species_6806585; Reactome R-HSA-6806585. Derived from a Reactome EntityWithAccessionedSequence. This is a protein
- CCNK [nucleoplasm]: symbol species_6796619; UniProt O75909 CCNK; Reactome R-HSA-6796619; Reactome R-MMU-6796619; Reactome R-RNO-6796619; Reactome R-CFA-6796619; Reactome R-BTA-6796619; Reactome R-SSC-6796619; Reactome R-DRE-6796619. Derived from a Reactome EntityWithAccessionedSequence. This is a protein
- CDK13 [nucleoplasm]: symbol species_6797014; UniProt Q14004 CDK13; Reactome R-HSA-6797014; Reactome R-MMU-6797014; Reactome R-RNO-6797014; Reactome R-CFA-6797014; Reactome R-BTA-6797014; Reactome R-SSC-6797014; Reactome R-XTR-6797014. Derived from a Reactome EntityWithAccessionedSequence. This is a protein
- MSH2 [nucleoplasm]: symbol species_5357525; initial 0; UniProt P43246 MSH2; Reactome R-HSA-5357525; Reactome R-MMU-5357525; Reactome R-RNO-5357525; Reactome R-CFA-5357525; Reactome R-BTA-5357525; Reactome R-SSC-5357525; Reactome R-DRE-5357525. Derived from a Reactome EntityWithAccessionedSequence. This is a protein
- CCNK Gene [nucleoplasm]: symbol species_6796652; Reactome R-HSA-6796652. Derived from a Reactome EntityWithAccessionedSequence. This is a protein
- CCNK:CDK12 [nucleoplasm]: symbol species_6797095; Reactome R-HSA-6797095; UniProt O75909 CCNK; UniProt Q9NYV4 CDK12; Reactome R-MMU-6797095; Reactome R-RNO-6797095; Reactome R-CFA-6797095; Reactome R-BTA-6797095; Reactome R-SSC-6797095. Derived from a Reactome Complex. Here is Reactomes nested structure for this complex: (O75909, Q9NYV4). Reactome uses a nested structure for complexes, which cannot be fully represented in SBML Level 3 Version 1 core
- BRCA1, ATR, FANCD2, FANCI, ATM, MDC1, CHEK1, RAD51D [nucleoplasm]: symbol species_6797713; initial 0; Reactome R-HSA-6797713; UniProt O75771 RAD51D; UniProt Q9NVI1 FANCI; UniProt P38398 BRCA1; UniProt Q13315 ATM; UniProt Q9BXW9 FANCD2; UniProt Q13535 ATR; UniProt O14757 CHEK1. Derived from a Reactome CandidateSet. A list of entities, one or more of which might perform the given function
- ADP [nucleoplasm]: symbol species_113582; initial 0; CHEBI:456216; Reactome R-ALL-113582. Derived from a Reactome SimpleEntity. This is a small compound
- p-S15,S20-TP53 Tetramer:DDB2 Gene [nucleoplasm]: symbol species_6806601; Reactome R-HSA-6806601; UniProt P04637 TP53. Derived from a Reactome Complex. Here is Reactomes nested structure for this complex: (ENSG00000134574, 4xP04637). Reactome uses a nested structure for complexes, which cannot be fully represented in SBML Level 3 Version 1 core
- CCNK:CDK12:CDK12-Phosphorylated Elongation Complex at DNA repair genes [nucleoplasm]: symbol species_6797602; Reactome R-HSA-6797602; UniProt Q15370 ELOB; UniProt Q14241 ELOA; UniProt Q9Y5B9 SUPT16H; UniProt Q9H3P2 NELFA; UniProt P18615 NELFE; UniProt P50613 CDK7; UniProt Q15369 ELOC. Derived from a Reactome Complex. Here is Reactomes nested structure for this complex: (ENST00000419585, Q15370, Q14241, Q9Y5B9, Q9H3P2, ENST00000345365, P18615, P50613, Q15369, P61218, P13984, Q9NYV4, Q9Y5B0, ENST00000278616, ENST00000350721, P51946, P51948, ENSG00000012048, Q8WX92, P62875, P52434, 2xO75909, P52435, Q08945, Q13888, Q13889, P53803, P55199, P24928, ENSG00000149554, O15514, ENSG00000140525, O60583, ENSG00000185379, P63272, Q6ZYL4, P19447, P32780, P19387, O60563, P36954, ENSG00000175054, P18074, P19388, ENSG00000144554, ENST00000376406, P50750, Q92759, ENST00000357654, P62487, Q8I
- CDK12 [nucleoplasm]: symbol species_6797012; UniProt Q9NYV4 CDK12; Reactome R-HSA-6797012; Reactome R-MMU-6797012; Reactome R-RNO-6797012; Reactome R-CFA-6797012; Reactome R-BTA-6797012; Reactome R-SSC-6797012; Reactome R-DRE-6797012. Derived from a Reactome EntityWithAccessionedSequence. This is a protein
- Elongation Complex at DNA Repair Genes [nucleoplasm]: symbol species_6797611; Reactome R-HSA-6797611; UniProt Q15370 ELOB; UniProt Q14241 ELOA; UniProt Q9Y5B9 SUPT16H; UniProt Q9H3P2 NELFA; UniProt P18615 NELFE; UniProt P50613 CDK7; UniProt Q15369 ELOC. Derived from a Reactome Complex. Here is Reactomes nested structure for this complex: (ENST00000419585, Q15370, Q14241, Q9Y5B9, Q9H3P2, ENST00000345365, P18615, P50613, Q15369, P61218, P13984, Q9Y5B0, ENST00000278616, ENST00000350721, P51946, P51948, ENSG00000012048, Q8WX92, P62875, P52434, O75909, P52435, Q08945, Q13888, Q13889, P53803, P55199, ENSG00000149554, P24928, ENSG00000140525, O15514, O60583, ENSG00000185379, P63272, Q6ZYL4, P19447, P32780, P19387, O60563, P36954, ENSG00000175054, P18074, ENSG00000144554, P19388, ENST00000376406, P50750, Q92759, ENST00000357654, P62487, Q8IXH7, ENST0
- MLH1 [nucleoplasm]: symbol species_912495; initial 0; UniProt P40692 MLH1; Reactome R-HSA-912495; Reactome R-MMU-912495; Reactome R-RNO-912495; Reactome R-CFA-912495; Reactome R-BTA-912495; Reactome R-SSC-912495; Reactome R-DRE-912495. Derived from a Reactome EntityWithAccessionedSequence. This is a protein
- DDB2 [nucleoplasm]: symbol species_53491; initial 0; UniProt Q92466 DDB2; Reactome R-HSA-53491; Reactome R-MMU-53491; Reactome R-RNO-53491; Reactome R-CFA-53491; Reactome R-BTA-53491; Reactome R-SSC-53491; Reactome R-DRE-53491. Derived from a Reactome EntityWithAccessionedSequence. This is a protein
- ATP [nucleoplasm]: symbol species_29358; CHEBI:30616; Reactome R-ALL-29358. Derived from a Reactome SimpleEntity. This is a small compound
- PMS2 [nucleoplasm]: symbol species_5357527; initial 0; UniProt P54278 PMS2; Reactome R-HSA-5357527; Reactome R-MMU-5357527; Reactome R-RNO-5357527; Reactome R-CFA-5357527; Reactome R-BTA-5357527; Reactome R-SSC-5357527; Reactome R-DRE-5357527. Derived from a Reactome EntityWithAccessionedSequence. This is a protein
- CCNK:CDK13 [nucleoplasm]: symbol species_6797094; initial 0; Reactome R-HSA-6797094; UniProt O75909 CCNK; UniProt Q14004 CDK13; Reactome R-MMU-6797094; Reactome R-RNO-6797094; Reactome R-CFA-6797094; Reactome R-BTA-6797094; Reactome R-SSC-6797094. Derived from a Reactome Complex. Here is Reactomes nested structure for this complex: (O75909, Q14004). Reactome uses a nested structure for complexes, which cannot be fully represented in SBML Level 3 Version 1 core
- DNA repair genes regulated by CDK12 [nucleoplasm]: symbol species_6797615; Reactome R-HSA-6797615; Reactome R-MMU-6797615; Reactome R-RNO-6797615; Reactome R-CFA-6797615; Reactome R-BTA-6797615; Reactome R-SSC-6797615; Reactome R-DRE-6797615; Reactome R-XTR-6797615. Derived from a Reactome CandidateSet. A list of entities, one or more of which might perform the given function
- p-S15,S20-TP53 Tetramer:FANCC Gene [nucleoplasm]: symbol species_6806590; Reactome R-HSA-6806590; UniProt P04637 TP53. Derived from a Reactome Complex. Here is Reactomes nested structure for this complex: (4xP04637, ENSG00000158169). Reactome uses a nested structure for complexes, which cannot be fully represented in SBML Level 3 Version 1 core
- p-S15,S20-TP53 Tetramer [nucleoplasm]: symbol species_3222171; Reactome R-HSA-3222171; UniProt P04637 TP53; Reactome R-MMU-3222171; Reactome R-RNO-3222171; Reactome R-CFA-3222171; Reactome R-BTA-3222171; Reactome R-SSC-3222171; Reactome R-DRE-3222171. Derived from a Reactome Complex. Here is Reactomes nested structure for this complex: (4xP04637). Reactome uses a nested structure for complexes, which cannot be fully represented in SBML Level 3 Version 1 core
- p-S15,S20-TP53 Tetramer:CCNK Gene [nucleoplasm]: symbol species_6796650; Reactome R-HSA-6796650; UniProt P04637 TP53. Derived from a Reactome Complex. Here is Reactomes nested structure for this complex: (4xP04637, ENSG00000090061). Reactome uses a nested structure for complexes, which cannot be fully represented in SBML Level 3 Version 1 core
- Average of species_6806606: symbol avg_species_6806606; initial 0
- Average of species_6806584: symbol avg_species_6806584; initial 0
- Average of species_6797614: symbol avg_species_6797614; initial 0
- Average of species_6806574: symbol avg_species_6806574; initial 0
- Average of species_6806593: symbol avg_species_6806593; initial 0
- Average of species_6806576: symbol avg_species_6806576; initial 0
- Average of species_6806560: symbol avg_species_6806560; initial 0
- Average of species_6806564: symbol avg_species_6806564; initial 0
- Average of species_6806565: symbol avg_species_6806565; initial 0
- Average of species_6806585: symbol avg_species_6806585; initial 0
- Average of species_6796619: symbol avg_species_6796619; initial 0
- Average of species_6797014: symbol avg_species_6797014; initial 0
- Average of species_6796652: symbol avg_species_6796652; initial 0
- Average of species_6797095: symbol avg_species_6797095; initial 0
- Average of species_6806601: symbol avg_species_6806601; initial 0
- Average of species_6797602: symbol avg_species_6797602; initial 0
- Average of species_6797012: symbol avg_species_6797012; initial 0
- Average of species_6797611: symbol avg_species_6797611; initial 0
- Average of species_29358: symbol avg_species_29358; initial 0
- Average of species_6797615: symbol avg_species_6797615; initial 0
- Average of species_6806590: symbol avg_species_6806590; initial 0
- Average of species_3222171: symbol avg_species_3222171; initial 0
- Average of species_6796650: symbol avg_species_6796650; initial 0
- Average of species_6797094: symbol avg_species_6797094; initial 0
- Average of species_53491: symbol avg_species_53491; initial 0
- Average of species_912495: symbol avg_species_912495; initial 0
- Average of species_5357527: symbol avg_species_5357527; initial 0
- Average of species_113582: symbol avg_species_113582; initial 0
- Average of species_6797713: symbol avg_species_6797713; initial 0
- Average of species_5357525: symbol avg_species_5357525; initial 0
- Average of species_419530: symbol avg_species_419530; initial 0

Reactions
1. TP53 stimulates MLH1 expression: MLH1 Gene [nucleoplasm] => MLH1 [nucleoplasm]
   stimulator: p-S15,S20-TP53 Tetramer:MLH1 Gene [nucleoplasm]
   rate = species_6806584^10 / (k_activator_modifierspeciesreference_6806392_positiveregulator_6806584^10 + species_6806584^10) * k_forcat_reaction_6806392 * species_6806585
   Reactome R-HSA-6806392, PMID 15781865
   TP53 (p53) stimulates transcription of the MLH1 gene, involved in DNA mismatch repair, by binding to the p53 response element in the first intron of the MLH1 gene (Chen and Sadowski 2005).
2. CDK12 phosphorylates RNA Pol II CTD at DNA repair genes: ATP [nucleoplasm] + CCNK:CDK12:Elongation Complex at DNA Repair Genes [nucleoplasm] => CCNK:CDK12:CDK12-Phosphorylated Elongation Complex at DNA repair genes [nucleoplasm] + ADP [nucleoplasm]
   catalyst: CCNK:CDK12:Elongation Complex at DNA Repair Genes [nucleoplasm]
   rate = species_6797614^10 / (k_activator_modifierspeciesreference_6797606_catalyst_6797614^10 + species_6797614^10) * k_forcat_reaction_6797606 * species_29358 * species_6797614
   Reactome R-HSA-6797606, GO:0004693, EC 2.7.11.22, PMID 22012619, PMID 25561469, PMID 25429106, PMID 22988298, PMID 24662513
   CDK12, in complex with CCNK (cyclin K), phosphorylates heptapeptide repeats in the C-terminal domain (CTD) of the RNA polymerase II (RNA Pol II) subunit POLR2A. CDK12 may require phosphorylation of its threonine residue T893 to achieve full catalytic activity, but the activating kinase is not known. CDK12-mediated phosphorylation of the CTD of POLR2A occurs after the heptapeptide repeats in the CTD of POLR2A undergo phosphorylation by the CDK9-containing P-TEFb complex. It is unclear whether CDK12 acts on the second serine or the fifth serine or both in the YSPTSPS repeats. The mammalian POLR2A contains 52 heptapeptide repeats that start at amino acid position 1615. The exact localization of CDK9 and CDK12 target sites relative to the full-length POLR2A is not known. CDK12-mediated phospho
3. TP53 stimulates PMS2 expression: PMS2 Gene [nucleoplasm] => PMS2 [nucleoplasm]
   stimulator: p-S15,S20-TP53 Tetramer:PMS2 Gene [nucleoplasm]
   rate = species_6806574^10 / (k_activator_modifierspeciesreference_6806405_positiveregulator_6806574^10 + species_6806574^10) * k_forcat_reaction_6806405 * species_6806576
   Reactome R-HSA-6806405, PMID 15781865
   TP53 (p53) stimulates transcription of PMS2, involved in DNA mismatch repair, by binding to the p53 response element in the first intron of the PMS2 gene (Chen and Sadowski 2005).
4. TP53 binds the PMS2 gene: p-S15,S20-TP53 Tetramer [nucleoplasm] + PMS2 Gene [nucleoplasm] => p-S15,S20-TP53 Tetramer:PMS2 Gene [nucleoplasm]
   rate = k_forcat_reaction_6806408 * species_3222171 * species_6806576
   Reactome R-HSA-6806408, PMID 15781865
   TP53 (p53) binds the p53 response element in the first intron of the PMS2 gene (Chen and Sadowski 2005).